# ZNF140 (zinc finger protein 140)

Organism: Homo sapiens
Source: CollecTRI
Content: signed transcription factor to target gene interactions collected from curated and text-mined resources

Repressed targets (1):
- FCGR3B (Fc gamma receptor IIIb): GOA, SIGNOR; PMID 11470777
